# YrdX3 regulon

Organism: Ralstonia metallidurans CH34
Source: RegPrecise 3
Regulator type: Transcription factor
Size: 5 genes in 2 operons
Method: comparative genomics reconstruction; positions are relative to the first gene's start codon

Regulated operons:
Operon cyoA2-cyoB2-cyoC2-cyoD2
  Site: TTTGTACGCAC-(12)-CTTGTATGGAT-(36)-ATCCATACAAA at -122 (score 15.1)
  cyoA2 (Rmet_5793): Cytochrome O ubiquinol oxidase subunit II (EC 1.10.3.-)
  cyoB2 (Rmet_5792): Cytochrome O ubiquinol oxidase subunit I (EC 1.10.3.-)
  cyoC2 (Rmet_5791): Cytochrome O ubiquinol oxidase subunit III (EC 1.10.3.-)
  cyoD2 (Rmet_5790): Cytochrome O ubiquinol oxidase subunit IV (EC 1.10.3.-)
Operon yrdX3
  Site: ATTGATGGGGG-(19)-TTTGTATGGAT-(36)-ATCCATACAAG at -100 (score 11.7)
  yrdX3 (Rmet_5794): Transcriptional regulator, GntR/MocR family

Regulator family: GntR/MocR
Regulator locus tag: Rmet_5794
Regulog: YrdX3 - Ralstonia
